# SLITRK1
Organism: Homo sapiens
Identifier: Q96PX8
Protein name: SLIT and NTRK-like protein 1

Regulation collected from pathway and interaction resources:
CSNK2A1 (Casein kinase II subunit alpha) activates SLITRK1 [PhosphoSite, SIGNOR, iPTMnet; PMID 19640509]
FOXP3 (Forkhead box protein P3) regulates transcription of SLITRK1 [HTRIdb; PMID 20554955]
hsa-miR-189;hsa-miR-24-1* targets the mRNA of SLITRK1 [miRTarBase; PMID 16224024]
Phosphorylation at Ser695 by CSNK2A1 [PhosphoSite]

Intercellular roles and location: cell surface, cell surface ligand, extracellular, intracellular, ligand, plasma membrane transmembrane, receptor, secreted, transmembrane, transmembrane predicted